# pkl1

Organism: Schizosaccharomyces pombe
Source: Gene Ontology annotations (PomBase)

Targets (2):
- msd1 (SPBC13E7.06), microtubule-anchoring factor Msd1: target of minus-end-directed microtubule motor activity, mutant phenotype, during or as part of microtubule anchoring at mitotic spindle pole body, PMID 25987607; target of minus-end-directed microtubule motor activity, mutant phenotype, during or as part of protein transport along microtubule to mitotic spindle pole body, PMID 25987607
- wdr8 (SPBC32H8.09), WD repeat-containing protein: target of minus-end-directed microtubule motor activity, mutant phenotype, during or as part of microtubule anchoring at mitotic spindle pole body, PMID 25987607; target of minus-end-directed microtubule motor activity, mutant phenotype, during or as part of protein transport along microtubule to mitotic spindle pole body, PMID 25987607

Regulator gene: SPAC3A11.14c, kinesin-14 family minus-end directed microtubule motor Pkl1
